Caption: Ergot‐alkaloid biosynthetic pathway. a) Biosynthesis of festuclavine (4), agroclavine (5), and cycloclavine (6) from l‐tryptophan and dimethylallyl pyrophosphate (DMAPP). b) LC–MS chromatograms showing that EasA, EasG, and EasH are required to generate cycloclavine (6) from chanoclavine‐I aldehyde (3). i–iv) Authentic standards of chanoclavine‐I aldehyde (3; i), agroclavine (5; ii), festuclavine (4; iii), and cycloclavine (6, iv). v, vi) Reaction products from the incubation of Aj_EasA, Aj_EasG, and Aj_EasH with chanoclavine‐I aldehyde (3) and cofactors: v) by‐product, festuclavine (4); vi) predominant enzymatic product, cycloclavine (6).
Paper: Discovery and Reconstitution of the Cycloclavine Biosynthetic Pathway—Enzymatic Formation of a Cyclopropyl Group . Dorota Jakubczyk, et al. Angew Chem Weinheim Bergstr Ger. 2015 Apr 20;127(17):5206-5210. PMC4974921, F1
Pathway figure: Ergot‐alkaloid biosynthetic pathway
